One subsystem of OptFlux repository model iLB1027, a genome-scale metabolic model of an organism that the file does not name: 3 reactions and 2 genes.
The model file names no subsystems; reactions are grouped by the subsystem or pathway that their identifiers have in BiGG, VMH, KEGG or MetaCyc, so a group may be only a fragment of its pathway.

1. Urate oxidase, EC 1.7.3.3
   Urate + Oxygen + H2O -> Hydrogen peroxide + 5-Hydroxyisourate + H+  (cytoplasm)
   Genes: G_308803

2. Hydroxyisourate hydrolase, EC 3.5.2.17
   5-Hydroxyisourate + H2O -> 5-Hydroxy-2-oxo-4-ureido-2,5-dihydro-1H-imidazole-5-carboxylate  (cytoplasm)
   Genes: G_301017

3. 5-Hydroxy-2-oxo-4-ureido-2,5-dihydro-1H-imidazole-5-carboxylate decarboxylase, spontaneous
   H+ + 5-Hydroxy-2-oxo-4-ureido-2,5-dihydro-1H-imidazole-5-carboxylate -> CO2 + Allantoin  (cytoplasm)

Subsystem: Alternate Carbon and Nitrogen source, Nucleotide Metabolism